SMPD2 (Homo sapiens): relations recorded in NCI Pathway Interaction Database
Pathway Commons derived these pairs by rule from the database's reactions. Any PMIDs belong to those reactions, and may not test the pair.

SMPD2 catalyses a step that follows the step catalysed by SGMS1 [PMID 1313189, 7523573, 10200443, 11031259, 11777929, 15271800 and 2 more].
SMPD2 catalyses a step that precedes the step catalysed by SGMS1 [PMID 1313189, 7523573, 10200443, 11031259, 11777929, 15271800 and 2 more]; UGCG [PMID 1313189, 7523573, 10200443, 11031259, 11777929, 15271800 and 1 more].